Organism: Mus musculus

Ligands in cell-cell communication lists:
1. Sema6d (Semaphorin-6D): listed by Baccin 2020, Cain 2020, CellTalkDB, OmniPath ligrecextra, Skelly 2018; membrane ligand; curators' verdict: irrelevant; PMID 16715077
2. Apoe (Apolipoprotein E): listed by CellTalkDB, ConnectomeDB2025, LIANA mouse consensus; inferred from the human pair; PMID 30587772, 26374899, 27477018
3. Apob (Apolipoprotein B-100): listed by ConnectomeDB2025, LIANA mouse consensus; inferred from the human pair; PMID 27477018
4. Adam10 (Disintegrin and metalloproteinase domain-containing protein 10): listed by LIANA mouse consensus
5. Apoa1 (Apolipoprotein A-I): listed by ConnectomeDB2025; inferred from the human pair; PMID 27477018
6. Apoa2 (Apolipoprotein A-II): listed by ConnectomeDB2025; inferred from the human pair; PMID 27477018
7. Clu (Clusterin): listed by ConnectomeDB2025; inferred from the human pair; PMID 27477018
8. Pik3cb (Phosphatidylinositol 4,5-bisphosphate 3-kinase catalytic subunit beta isoform): listed by NicheNet v1; predicted

Receptor: Trem2
Protein name: Triggering receptor expressed on myeloid cells 2